Pathway figure: Glucose stimulated insulin secretion (GSIS) and suggested stimulus/secretion coupling factors
Paper: Metabolomics applied to the pancreatic islet. Jessica R. Gooding, et al. Arch Biochem Biophys. ;589:120-130. PMC4863644, F2
Candidate Homo sapiens genes, from OCR of the figure and alias matching: PC, CIC, GIP

Caption: Mechanisms of glucose stimulated insulin secretion (GSIS) and suggested stimulus/secretion coupling factors. The canonical model of GSIS holds that an increase in β-cell glycolytic and mitochondrial metabolism of glucose lead to increases in cytosolic ATP:ADP ratio, resulting in closure of ATP-sensitive K+ (KATP) channels, plasma membrane depolarization, activation of voltage-dependent Ca2+ channels and Ca2+-mediated activation of insulin granule exocytosis. β-cells have high capacity for anaplerotic influx of glucose-derived pyruvate into the TCA cycle via pyruvate carboxylase (PC), which in turn is paired with efflux of citrate and isocitrate via the citrate-isocitrate carrier (CIC), and cytosolic isocitrate dehydrogenase (ICDc)-mediated conversion of isocitrate into α-ketoglutarate under generation of NADPH, a suggested coupling factor for GSIS. NADPH is also generated to lesser degree in the pentose phosphate pathway (PPP), a revived pathway of interest for regulation of GSIS. Other suggested metabolic coupling factors include glutamate, GTP, protein prenylation and two new candidates, ZMP and GDP-mannose identified from metabolomics studies. Fatty acids potentiate GSIS via mechanisms that involve activation of the surface receptor FFAR/GPR40 as well as intracellular fatty acid metabolism, and fatty acid-mediated coupling factor candidates include glycerolipids such as monoacylglycerol. GSIS is also amplified by incretins secreted from the small intestine in response to a meal. A recent metabolomics study has identified a novel pathway involving cytosolic glutamate derived from glucose to a signal for incretin-induced insulin secretion (see text for details). G3P: glycerol-3-phosphate; G6P: glucose -6-phosphate; GRX: glutaredoxin; GSH: reduced glutathione; R5P: ribose-5-phosphate; M6P: mannose-6-phosphate.
